OptFlux repository model AraGEM: Ubiquinone biosynthesis
Organism: Arabidopsis thaliana
15 reactions and 73 genes.

1. isochorismate synthase 1 (ICS1) / isochorismate mutase (R01717_c), EC 5.4.4.2
   Chorismate ⇌ Isochorismate  (cytosol)

2. menaquinone biosynthesis protein-related (R06860_c), EC 2.5.1.64
   2-Oxoglutarate_c + Isochorismate → 2-Succinyl-6-hydroxy-2,4-cyclohexadiene-1-carboxylate + Pyruvate_c + CO2_c  (cytosol)
   Genes: PHYLLO [AT1G68890]

3. UbiA prenyltransferase family protein (R05617_c), EC 2.5.1.-
   1,4-Dihydroxy-2-naphthoate + all-trans-Octaprenyl diphosphate ⇌ 2-Demethylmenaquinone + Pyrophosphate_c + CO2_c  (cytosol)
   Genes: SPS2 [AT1G17050] or ABC4 [AT1G60600] or SPS1 [AT1G78510] or COS1 [AT2G44050] or COX10 [AT2G44520]

4. UbiE/COQ5 methyltransferase family protein (R04993_c), EC 2.1.1.-
   2-Demethylmenaquinone + S-Adenosyl-L-methionine → Menaquinone + S-Adenosyl-L-homocysteine  (cytosol)
   Genes: AT1G50000 or PRMT1A [AT2G19670] or DIM1A [AT2G47420] or AT3G13180 or PRMT6 [AT3G20020] or AT3G27180 or PRMT7 [AT4G16570] or PRMT11 [AT4G29510] or AT5G57300 or DIM1B [AT5G66360]

5. 2-oxoglutarate decarboxylase/ hydro-lyase/ magnesium ion binding / thiamin pyrophosphate binding (R08165_c), EC 2.2.1.9
   Isochorismate + 2-Oxoglutarate_c → 2-Succinyl-5-enolpyruvyl-6-hydroxy-3-cyclohexene-1-carboxylate + CO2_c  (cytosol)
   Genes: PHYLLO [AT1G68890]

6. NADH-ubiquinone oxidoreductase chain 3, putative (R02166_c), EC 1.6.5.3, 1.6.99.3
   Ubiquinol ⇌ Ubiquinone_c + 2 H+_c  (cytosol)
   Genes: ndhJ [ARTHCP025] or ndhK [ARTHCP026] or ndhC [ARTHCP027] or ndhB [ARTHCP068] or ndhF [ARTHCP071] or ndhD [ARTHCP074] or ndhE [ARTHCP076] or ndhG [ARTHCP077] or ndhI [ARTHCP078] or ndhA [ARTHCP079] or ndhH [ARTHCP080] or ARTHMP006 or ARTHMP007 or ARTHMP024 or ARTHMP026 or ARTHMP043 or ARTHMP051 or ARTHMP058 or ARTHMP086 or AT1G16700 or AT1G49140 or mtACP2 [AT1G65290] or AT1G79010 or AT2G02050 or AT2G07751 or AT2G07785 or AT2G20360 or NDA2 [AT2G29990] or AT2G33220 or MTACP-1 [AT2G44620] or AT2G47690 or AT3G03070 or AT3G06310 or AT3G08610 or AT3G12260 or AT3G18410 or AT3G62790 or AT4G02580 or NDB2 [AT4G05020] or NDB3 [AT4G21490] or NDB1 [AT4G28220] or CIB22 [AT4G34700] or CI51 [AT5G08530] or AT5G11770 or AT5G18800 or EMB1467 [AT5G37510] or AT5G47890 or AT5G52840 or FRO1 [AT5G67590]

7. hexaprenyldihydroxybenzoate methyltransferase (R02175_c), EC 2.1.1.114
   2-Hexaprenyl-3-methyl-5-hydroxy-6-methoxy-1,4-benzoquinone + S-Adenosyl-L-methionine → Ubiquinone_c + S-Adenosyl-L-homocysteine  (cytosol)

8. hexaprenyldihydroxybenzoate methyltransferase (R04711_c), EC 2.1.1.114
   S-Adenosyl-L-methionine + 3-Hexaprenyl-4,5-dihydroxybenzoate → S-Adenosyl-L-homocysteine + 3-Hexaprenyl-4-hydroxy-5-methoxybenzoate  (cytosol)

9. monooxygenase family protein (R04982_c), EC 1.14.13.-
   2-Hexaprenyl-6-methoxyphenol + Oxygen_c → 2-Hexaprenyl-6-methoxy-1,4-benzoquinone + H2O_c  (cytosol)
   Genes: CYP98A8 [AT1G74540] or CYP98A9 [AT1G74550] or CYP98A3 [AT2G40890] or AT3G24200 or DWF4 [AT3G50660] or BETA-OHASE 1 [AT4G25700] or BETA-OHASE 2 [AT5G52570]

10. UbiE/COQ5 methyltransferase family (R04983_c), EC 2.1.1.-
   2-Hexaprenyl-6-methoxy-1,4-benzoquinone + S-Adenosyl-L-methionine → 2-Hexaprenyl-3-methyl-6-methoxy-1,4-benzoquinone + S-Adenosyl-L-homocysteine  (cytosol)
   Genes: AT1G50000 or PRMT1A [AT2G19670] or DIM1A [AT2G47420] or AT3G13180 or PRMT6 [AT3G20020] or AT3G27180 or PRMT7 [AT4G16570] or PRMT11 [AT4G29510] or AT5G57300 or DIM1B [AT5G66360]

11. naphthoate synthase, putative / dihydroxynaphthoic acid synthetase, putative / DHNA synthetase, putative (R07263_c), EC 4.1.3.36
   2-Succinylbenzoyl-CoA ⇌ 1,4-Dihydroxy-2-naphthoyl-CoA + H2O_c  (cytosol)
   Genes: ECHID [AT1G60550]

12. UbiE/COQ5 methyltransferase family protein (R04990_c), EC 2.1.1.-
   2-Octaprenyl-6-methoxy-1,4-benzoquinone + S-Adenosyl-L-methionine → 2-Octaprenyl-3-methyl-6-methoxy-1,4-benzoquinone + S-Adenosyl-L-homocysteine  (cytosol)
   Genes: AT1G50000 or PRMT1A [AT2G19670] or DIM1A [AT2G47420] or AT3G13180 or PRMT6 [AT3G20020] or AT3G27180 or PRMT7 [AT4G16570] or PRMT11 [AT4G29510] or AT5G57300 or DIM1B [AT5G66360]

13. UbiA prenyltransferase family protein (R05616_c), EC 2.5.1.-
   all-trans-Hexaprenyl diphosphate + 4-Hydroxybenzoate → 3-Hexaprenyl-4-hydroxybenzoate + Pyrophosphate_c  (cytosol)
   Genes: SPS2 [AT1G17050] or ABC4 [AT1G60600] or SPS1 [AT1G78510] or COS1 [AT2G44050] or COX10 [AT2G44520]

14. UbiA prenyltransferase family protein (R06858_c), EC 2.5.1.-
   1,4-Dihydroxy-2-naphthoate + Phytyl diphosphate → 2-Phytyl-1,4-naphthoquinone + CO2_c + Pyrophosphate_c  (cytosol)
   Genes: SPS2 [AT1G17050] or ABC4 [AT1G60600] or SPS1 [AT1G78510] or COS1 [AT2G44050] or COX10 [AT2G44520]

15. UbiE/COQ5 methyltransferase family protein (R06859_c), EC 2.1.1.-
   2-Phytyl-1,4-naphthoquinone + S-Adenosyl-L-methionine → Phylloquinone + S-Adenosyl-L-homocysteine  (cytosol)
   Genes: AT1G50000 or PRMT1A [AT2G19670] or DIM1A [AT2G47420] or AT3G13180 or PRMT6 [AT3G20020] or AT3G27180 or PRMT7 [AT4G16570] or PRMT11 [AT4G29510] or AT5G57300 or DIM1B [AT5G66360]